Organism: Xenopus laevis

## Reactions catalysed
Citric acid <=> cis-Aconitic acid + Water
cis-Aconitic acid + Water <=> Isocitric acid

## Function
RNA-binding protein that binds to iron-responsive elements (IRES), which are stem-loop structures found in the 5'-UTR of ferritin, and delta aminolevulinic acid synthase mRNAs, and in the 3'-UTR of transferrin receptor mRNA. Binding to the IRE element in ferritin results in the repression of its mRNA translation. Binding of the protein to the transferrin receptor mRNA inhibits the degradation of this otherwise rapidly degraded mRNA.

Enzyme or complex: Aconitate hydratase, mitochondrial (Iron-responsive element-binding protein 2, ireb2, UniProt Q6NTP2)